2'-deamino-2'-hydroxyneamine (cpd24191) in ModelSEED biochemistry

formula C12H28N3O7, charge 3, mass 323.0; SMILES [NH3+]C[C@H]1O[C@H](O[C@H]2[C@H](O)[C@@H](O)[C@H]([NH3+])C[C@@H]2[NH3+])[C@H](O)[C@@H](O)[C@@H]1O; InChIKey AWRLKTYNEGEURZ-JCLMPDJQSA-Q

Synonyms: (1R,2R,3S,4R,6S)-4,6-diammonio-2,3-dihydroxycyclohexyl 6-ammonio-6-deoxy-alpha-D-glucopyranoside; (1R,2R,3S,4R,6S)-4,6-diazaniumyl-2,3-dihydroxycyclohexyl 6-azaniumyl-6-deoxy-alpha-D-glucopyranoside

KEGG C20350; MetaCyc CPD-14128; ChEBI 67213

Consumed in:
- UDP-kanosamine + 2'-deamino-2'-hydroxyneamine <=> UDP + H+ + Kanamycin A (rxn23404, EC 2.4.1.-, 2.4.1.301)
- 2-Oxoglutarate + 2'-deamino-2'-hydroxyneamine <=> L-Glutamate + 2'-deamino-2'-hydroxy-6'-oxoparomamine (rxn23406, EC 2.6.1.-, 2.6.1.94)
- UDP-glucose + 2'-deamino-2'-hydroxyneamine <=> UDP + H+ + kanamycin D (rxn23421, EC 2.4.1.-)